Pathway figure: A Concise Atlas of Thyroid Cancer Next-Generation Sequencing Panel ThyroSeq v.2
Paper: A Concise Atlas of Thyroid Cancer Next-Generation Sequencing Panel ThyroSeq v.2. Jorge Alsina, et al. Mol Imaging Radionucl Ther. 2017 Feb;26(Suppl 1):102-117. PMC5283709, F3
Possible Homo sapiens genes, matched automatically to the figure's text: RET, C2, FRK, TERT, CAT

Caption: . CTNNB1/TERT signaling *Dysregulation of telomerase is an almost universal feature of cancer, either through genetic amplification of the gene’s own locus or through crosstalk activity with other signaling pathways. In this pathway mutations to the promoter site of TERT (C228T and C250T) increase the transcription of TERT through the creation of consensus binding sites for ETS transcription factors. Constitutive action of the MAPK pathway due to B-RAF or RAS mutations leads to upregulation of TERT from ETS transcription binding activity. TERT also possess a role as a transcriptional modulator of the Wnt-β-catenin signaling pathway. Wnt stimulation at the plasma membrane leads to increased levels of β-catenin in the cytoplasm, and translocation to the nucleus. In the nucleus β-catenin forms a complex with TERT and the Wnt transcription factor BRG1. Once formed this complex binds to the promoters of Wnt target genes regulating the expression of these oncogenes.
